Reaction: H2O + 2-Oxoadipate + Hexacyanoferrate(III) <-> CO2 + Glutarate + Hexacyanoferrate(II) (SABIO-RK)
MetaNetX Reaction: MNXR133738

Azotobacter vinelandii: dihydrolipoyl dehydrogenase (EC 1.2.4.2 2.3.1.61 1.8.1.4).
  - Hexacyanoferrate(III) + H2O + 2-Oxoadipate => Glutarate + CO2 + Hexacyanoferrate(II); pH 6.3, 25 °C; concentration(2-Oxoadipate) 0.001 M, concentration(Hexacyanoferrate(III)) 0.0008 M, Vmax 1e-05 ± 1.667e-06 mol s^-1 g^-1, Km(2-Oxoadipate) 2.3e-05 ± 6e-06 mg/ml